TUBB1: pathway-derived functional interactions
Reactome functional interaction network. Organism: Homo sapiens.

- TUBB1 is acted on by [catalysis, same complex] HTT.
- TUBB1 is acted on by [expression control] EP300, TAL1.
- TUBB1 is functionally linked, without direction, to [same complex, shared input] CCT2, CCT3, CCT4, CCT5, CCT6A, CCT7, CCT8, PFDN1, PFDN2, PFDN4, PFDN5, PFDN6, TBCA, TBCC, TBCD, TBCE, TCP1, TUBA1A, TUBA1B, TUBA1C, TUBA3D, TUBA3E, TUBA4A, TUBA4B, TUBA8, TUBAL3, VBP1.
- TUBB1 is functionally linked, without direction, to [same complex] DCTN1, DNAH3, DNAH5, DNAH7, DNAH8, DNAI2, DNAL4, DYNC1H1, DYNC1I1, DYNC1I2, DYNC1LI1, DYNC1LI2, DYNLL1, DYNLL2, HAP1.
- TUBB1 is inhibited by (-) [inhibition] ARL2.